MNXR198162: precorrin-6Y:NADP+ oxidoreductase

Reaction: Precorrin 6A (MNXM1368321) + 3 H(+) (MNXM1) + NADPH (MNXM738702) = NADP(+) (MNXM5) + precorrin-6B (MNXM729283)
Mass and charge balanced.
Compounds:
- Precorrin 6A (MNXM1368321; seedM:cpd03761), C44H46N4O16, charge -8, SMILES C[C@]1(CCC(=O)[O-])C2=NC(=C1CC(=O)[O-])[C@]1(C)N=C(C=C3NC(=C(CCC(=O)[O-])[C@]3(C)CC(=O)[O-])C[C@]3(C)N=C(C2)C(CCC(=O)[O-])=C3CC(=O)[O-])[C@@H](CCC(=O)[O-])[C@]1(C)CC(=O)[O-]
- H(+) (MNXM1; mnx:PROTON), H, charge 1, SMILES [H+]
- NADPH (MNXM738702; chebi:57783), C21H26N7O17P3, charge -4, SMILES NC(=O)C1=CN([C@@H]2O[C@H](COP(=O)([O-])OP(=O)([O-])OC[C@H]3O[C@@H](N4C=NC5=C4N=CN=C5N)[C@H](OP(=O)([O-])[O-])[C@@H]3O)[C@@H](O)[C@H]2O)C=CC1
- NADP(+) (MNXM5; chebi:58349), C21H25N7O17P3, charge -3, SMILES NC(=O)C1=CC=C[N+]([C@@H]2O[C@H](COP(=O)([O-])OP(=O)([O-])OC[C@H]3O[C@@H](N4C=NC5=C4N=CN=C5N)[C@H](OP(=O)([O-])[O-])[C@@H]3O)[C@@H](O)[C@H]2O)=C1
- precorrin-6B (MNXM729283; chebi:58532), C44H50N4O16, charge -6, SMILES C[C@@]1(CC(=O)[O-])C2=NC(=C1CCC(=O)[O-])C[C@]1(C)[NH2+]/C(=C\C3=N[C@H]([C@H](CC(=O)[O-])[C@@]3(C)CCC(=O)[O-])[C@]3(C)[NH2+]/C(=C\2)[C@@H](CCC(=O)[O-])[C@]3(C)CC(=O)[O-])C(CCC(=O)[O-])=C1CC(=O)[O-]
EC numbers: 1.3.1.54 (precorrin-6A reductase)

The same reaction in each source database:
- ModelSEED rxn03492 (precorrin-6Y:NADP+ oxidoreductase; R05150; precorrin-6A reductase; precorrin-6B:NADP+ oxidoreductase; precorrin-6X reductase): NADP + Precorrin 6B = NADPH + H+ + Precorrin 6A
